MIBiG BGC0003134: landomycin E

Organism: Streptomyces globisporus 1912 (NCBI taxon 1908)
Biosynthetic class: PKS, Type II aromatic (ketide length 10; cyclases lndL, lndF); saccharide
Locus: KJ645792.1, positions 1-37416. Evidence linking the locus to the compound: Knock-out studies [PMID 15651811]
Annotation: completeness complete, quality high, entry pending.

Compounds
- landomycin E: C37H44O14, 712.7450 Da; class Polycyclic polyketide, Oligosaccharide; moieties rhodinose, anthraquinone, olivose; SMILES C[C@H]1[C@H](CC[C@@H](O1)O[C@@H]2C[C@@H](O[C@@H]([C@H]2O)C)O[C@@H]3[C@H](O[C@H](C[C@H]3O)OC4=C5C(=C(C=C4)O)C(=O)C6=C(C5=O)[C@@H](CC7=C6C(=CC(=C7)C)O)O)C)O; bioactivity: cytotoxic at 0.76 µg/mL; structure evidence: NMR [doi:10.1021/jo0483623]; database ids pubchem:53297398

Genes, in cluster order
- lndE (AID46994.1; 494 aa, + strand): oxygenase. predicted role: biosynthetic, additional
- lndF (AID46995.1; 109 aa, + strand): cyclase. predicted role: biosynthetic, additional
- lndA (AID46990.1; 411 aa, + strand): ketosynthase. predicted role: biosynthetic; domain order PKS_KS(Iterative-KS)
- lndB (AID46991.1; 405 aa, + strand): chain length factor. predicted role: biosynthetic; domain order PKS_KS(Iterative-KS)
- lndC (AID46992.1; 90 aa, + strand): acyl carrier protein. predicted role: biosynthetic, additional; domain order ACP
- lndD (AID46993.1; 261 aa, + strand): polyketide ketoreductase. predicted role: biosynthetic, additional; domain order PKS_KR
- lndL (AID47002.1; 311 aa, + strand): cyclase. predicted role: biosynthetic, additional; domain order Polyketide_cyc2 - Polyketide_cyc2
- lndM (AID47003.1; 748 aa, + strand): oxygenase-reductase. predicted role: biosynthetic, additional
- lndO (AID47004.1; 193 aa, + strand): reductase
- lndP (AID47005.1; 524 aa, + strand): decarboxylase. predicted role: biosynthetic, additional
- lndG (AID46996.1; 355 aa, + strand): NDP-hexose synthetase. predicted role: biosynthetic, additional; domains NTP_transf_3
- lndH (AID47000.1; 328 aa, + strand): NDP-hexose 4,6-dehydrogenase. predicted role: biosynthetic, additional; domain order NAD_binding_4
- lndQ (AID47006.1; 434 aa, + strand): NDP-hexose 3,4-dehydratase. predicted role: biosynthetic, additional; domains DegT_DnrJ_EryC1
- lndR (AID47007.1; 253 aa, + strand): 4-keto-reductase. predicted role: biosynthetic, additional; domains RmlD_sub_bind
- lndS (AID47008.1; 468 aa, + strand): NDP-hexose 2,3-dehydratase
- lndT (AID47009.1; 322 aa, + strand): oxidoreductase. predicted role: biosynthetic, additional
- lndU (AID47010.1; 324 aa, + strand): hypothetical protein. predicted role: biosynthetic, additional; domains Abhydrolase_6
- lndV (AID47011.1; 253 aa, + strand): reductase. predicted role: biosynthetic, additional; domain order PKS_KR
- lndGT2 (AID46998.1; 391 aa, + strand): glycosyl transferase. predicted role: biosynthetic; domains MGT
- lndX (AID47014.1; 138 aa, + strand): isobutyryl-CoA mutase
- lndGT1 (AID46997.1; 389 aa, + strand): glycosyl transferase. predicted role: biosynthetic; domains MGT
- lndJ (AID47001.1; 521 aa, + strand): transporter. predicted role: transport
- lndZ1 (AID47017.1; 189 aa, + strand): NDP-hexose 3,5-epimerase. predicted role: biosynthetic, additional; domains dTDP_sugar_isom
- lndZ3 (AID47018.1; 308 aa, + strand): NDP-hexose 4-ketoreductase. predicted role: biosynthetic, additional; domains RmlD_sub_bind
- lndGT4 (AID46999.1; 416 aa, + strand): glycosyl transferase. predicted role: biosynthetic; domains MGT
- lndZ4 (AID47019.1; 194 aa, + strand): putative reductase
- lndZ5 (AID47020.1; 391 aa, + strand): oxygenase. predicted role: biosynthetic, additional
- lndZ6 (AID47021.1; 493 aa, + strand): hypothetical protein
- lndY (AID47015.1; 688 aa, + strand): kinase. predicted role: regulatory; domains Pkinase
- lndYR (AID47016.1; 141 aa, - strand): GntR-like regulator. predicted role: regulatory
- lndW2 (AID47013.1; 331 aa, - strand): ABC transporter
- lndW (AID47012.1; 317 aa, - strand): ATP-ase of ABC transporter. predicted role: transport

References: PMID 15651811, doi:10.1021/jo0483623, PMID 17904109